Possible Homo sapiens genes, matched automatically to the figure's text: IRF3, MAVS, GSK3B, LINC01085, TBK1, NEAT1, MIOX, GPX4, GSR

Caption: Implication of ncRNAs in cellular signaling pathways related to cancer immune resistance. NcRNAs can affect the efficacy of immunotherapy through modulation of cancer cell ferroptosis. miR-21-3p accelerates IFN-γ-mediated ferroptosis by downregulating TXNRD1 to impel lipid peroxidation. NEAT1 increases MIOX expression by sponging miR-362-3p. This event enhances ROS production and decreases the intracellular levels of NADPH and GSH, eventually leading to cancer cell ferroptosis. Moreover, NEAT1 reinforces the anticancer potency of ferroptosis activators erastin and RSL3. LINC01085 inhibits the phosphorylation of TBK1 by abating its interaction with GSK3β. Accordingly, LINC01085 blocks the activation of the STING/MAVS/IRF3 signaling pathway, resulting in downregulation of NF-κB and PD-L1 and decreased production of type I/III IFNs. LINC01085 can act in synergy with anti-PD-L1 treatment. PD-L1, programmed cell death-ligand 1; PD-1, programmed cell death protein-1; IFN-γ, interferon-γ; MAVS, mitochondrial antiviral signaling protein; STING, stimulator of interferon genes; GSK3β, glycogen synthase kinase 3β; TKB1, TANK-binding kinase 1; IRF3, interferon regulatory factor 3; NF-κB, nuclear factor-κB; TXNRD1, thioredoxin reductase 1; RSL3, RAS-selective lethal 3; MIOX, myo-inositol oxygenase; GSH, glutathione; NAPDH, nicotinamide adenine dinucleotide phosphate; GPX4, glutathione peroxidase 4; GSR, glutathione reductase; GSSG, oxidized glutathione; ROS, reactive oxygen species.
Paper: Noncoding RNAs as an emerging resistance mechanism to immunotherapies in cancer: basic evidence and therapeutic implications. Man Wang, et al. Front Immunol. 2023;14:1268745. PMC10520974, F3
Pathway figure: Noncoding RNAs as an emerging resistance mechanism to immunotherapies in cancer: basic evidence and therapeutic implications
